Organism: Homo sapiens
Source: PhosphoSitePlus regulatory sites

Modified sites with a known effect (1):
- S72 phosphorylation: SESPRPCsLPIRPCY | function: protein conformation | process: autophagy, induced; apoptosis, inhibited | PMID 22262180; 29749471

Protein: BCL2L12 (BCL2 like 12)
Protein type: Apoptosis
UniProt: Q9HB09
